2 hydrogencarbonate(in) + chloride(out) = 2 hydrogencarbonate(out) + chloride(in)
Rhea reaction RHEA:72207

Left side:
- 2 x hydrogencarbonate (inside): CHEBI:17544; formula CHO3, charge -1; SMILES O=C([O-])O
- chloride (outside): CHEBI:17996; formula Cl, charge -1; SMILES [Cl-]
Right side:
- 2 x hydrogencarbonate (outside): CHEBI:17544; formula CHO3, charge -1; SMILES O=C([O-])O
- chloride (inside): CHEBI:17996; formula Cl, charge -1; SMILES [Cl-]
Reaction SMILES (left to right): O=C([O-])O.O=C([O-])O.[Cl-]>>O=C([O-])O.O=C([O-])O.[Cl-]
Status: approved, transport across a membrane, chemically balanced.

Enzymes curated in Swiss-Prot (7 proteins, 5 organisms):
- Homo sapiens (Human): SLC26A5, Prestin (P58743; by similarity); SLC26A6, Solute carrier family 26 member 6 (Q9BXS9; experimental; PMID:20501439)
- Mus musculus (Mouse): Slc26a6, Solute carrier family 26 member 6 (Q8CIW6; experimental; PMID:11842009, PMID:12119287, PMID:16606687, PMID:17170027, PMID:20150244, PMID:20969732, PMID:22895259, PMID:23933580, PMID:29530983); Slc26a5, Prestin (Q99NH7; by similarity)
- Rattus norvegicus (Rat): Slc26a5, Prestin (Q9EPH0; experimental; PMID:22890707)
- Meriones unguiculatus (Mongolian jird) (Gerbillus unguiculatus): SLC26A5, Prestin (Q9JKQ2; by similarity)
- Tursiops truncatus (Atlantic bottle-nosed dolphin) (Delphinus truncatus): SLC26A5, Prestin (D7PC76; by similarity)

Literature: PMID:16606687, PMID:12411484
